3-(1-azepanylsulfonyl)-N-(3-bromphenyl)benzamide
organism not stated, Comparative Toxicogenomics Database, MeSH C000603971

3-(1-azepanylsulfonyl)-N-(3-bromphenyl)benzamide results in decreased activity of protein:
- SIRT2 (PMID 21370928)
